Penbutolol Action Pathway
Source: PathBank, through Pathway Commons. Organism: Homo sapiens.
Genes (45): ABCC8, ABCC9, ALG10B, ATP1A1, ATP1A2, ATP1A3, ATP1A4, ATP1B1, ATP1B2, ATP1B3, CACNA1C, CACNA1G, CACNA1H, CACNA2D2, CACNB1, DLG1, FXYD2, HCN4, KCNA5, KCND3, KCNE1, KCNE2, KCNH2, KCNIP2, KCNJ11, KCNJ2, KCNJ3, KCNJ4, KCNJ5, KCNJ8, KCNK1, KCNQ1, RYR2, SCN5A, SCNN1A, SCNN1B, SCNN1D, SCNN1G, SLC8A1, SNTA1, SNTB1, SNTB2, TPM1, TPM2, TRPV5
Small molecules (3): calcium(2+); potassium(1+); sodium(1+)
Pathway Commons derived these pairs by rule from the database's reactions. Any PMIDs belong to those reactions, and may not test the pair.

Binary relations derived from the pathway's reactions:
- Each of ABCC8, ABCC9, KCNA5, KCND3, KCNE1, KCNE2, KCNH2, KCNIP2, KCNJ11, KCNJ2, KCNJ3, KCNJ4, KCNJ5, KCNJ8, KCNK1, KCNQ1 catalyses a step that precedes the step catalysed by ATP1A1, ATP1A2, ATP1A3, ATP1A4, ATP1B1, ATP1B2, ATP1B3, FXYD2 [PMID 2430951, 2477373, 2559024, 2838329, 8798450, 8918259 and 64 more]; HCN4.
- Each of ALG10B, SNTA1, SNTB1, SNTB2 catalyses a step that precedes the step catalysed by ATP1A1, ATP1A2, ATP1A3, ATP1A4, ATP1B1, ATP1B2, ATP1B3, FXYD2, HCN4.
- Each of ATP1A1, ATP1A2, ATP1A3, ATP1A4, ATP1B1, ATP1B2, ATP1B3, FXYD2 catalyses a step that precedes the step catalysed by ABCC8, ABCC9, KCNA5, KCND3, KCNE1, KCNE2, KCNH2, KCNIP2, KCNJ11, KCNJ2, KCNJ3, KCNJ4, KCNJ5, KCNJ8, KCNK1, KCNQ1 [PMID 2430951, 2477373, 2559024, 2838329, 8798450, 8918259 and 64 more]; ALG10B, SNTA1, SNTB1, SNTB2; DLG1, SCN5A, SCNN1A, SCNN1B, SCNN1D, SCNN1G [PMID 1309946, 1325650, 2430951, 2477373, 2559024, 2838329 and 51 more]; SLC8A1 [PMID 1374913, 2430951, 2477373, 2559024, 2838329, 8021246 and 12 more].
- Each of CACNA1C, CACNA2D2, CACNB1, TRPV5 catalyses a step that precedes the step catalysed by RYR2; SLC8A1 [PMID 1309948, 1374913, 2457808, 2844759, 5961668, 6218823 and 54 more].
- Each of CACNA1G, CACNA1H catalyses a step that precedes the step catalysed by RYR2, SLC8A1.
- Each of DLG1, SCN5A, SCNN1A, SCNN1B, SCNN1D, SCNN1G catalyses a step that precedes the step catalysed by ATP1A1, ATP1A2, ATP1A3, ATP1A4, ATP1B1, ATP1B2, ATP1B3, FXYD2 [PMID 1309946, 1325650, 2430951, 2477373, 2559024, 2838329 and 51 more]; HCN4.
- HCN4 catalyses a step that precedes the step catalysed by ABCC8, ALG10B, DLG1, KCNA5, KCND3, KCNE1, KCNE2, KCNH2, KCNIP2, KCNJ2, KCNJ3, KCNJ4, KCNJ5, KCNJ8, KCNK1, KCNQ1, SCN5A, SCNN1A, SCNN1B, SCNN1D, SCNN1G, SLC8A1, SNTA1, SNTB1, SNTB2; ABCC9, KCNJ11 [PMID 9023774, 9230439, 9452476, 9831708, 10025409, 10219239 and 55 more].
- SLC8A1 catalyses a step that precedes the step catalysed by ATP1A1, ATP1A2, ATP1A3, ATP1A4, ATP1B1, ATP1B2, ATP1B3, FXYD2 [PMID 1374913, 2430951, 2477373, 2559024, 2838329, 8021246 and 12 more]; CACNA1C, CACNA2D2, CACNB1, TRPV5 [PMID 1309948, 1374913, 2457808, 2844759, 5961668, 6218823 and 54 more]; CACNA1G, CACNA1H, HCN4.
- Each of ABCC8, ABCC9, KCNA5, KCND3, KCNE1, KCNE2, KCNH2, KCNIP2, KCNJ11, KCNJ2, KCNJ3, KCNJ4, KCNJ5, KCNJ8, KCNK1, KCNQ1 controls transport of the chemical potassium(1+) [PMID 9023774, 9230439, 9452476, 9831708, 10025409, 10219239 and 51 more].
- Each of ALG10B, DLG1 controls transport of the chemical potassium(1+).
- Each of ATP1A1, ATP1A2, ATP1A3, ATP1A4, ATP1B1, ATP1B2, ATP1B3 controls transport of the chemical sodium(1+) [PMID 2430951, 2477373, 2559024, 2838329, 8798450, 8918259 and 7 more]; potassium(1+) [PMID 2430951, 2477373, 2559024, 2838329, 8798450, 8833915 and 10 more].
- Each of CACNA1C, CACNA2D2 controls transport of the chemical calcium(2+) [PMID 1309948, 2457808, 2844759, 5961668, 6218823, 7641683 and 63 more].
- Each of CACNA1G, CACNA1H controls transport of the chemical calcium(2+).
- Each of CACNB1, TRPV5 controls transport of the chemical calcium(2+) [PMID 1309948, 2457808, 2844759, 5961668, 6218823, 8107964 and 49 more].
- FXYD2 controls transport of the chemical potassium(1+), sodium(1+) [PMID 2430951, 2477373, 2559024, 2838329, 8798450, 8918259 and 7 more].
- HCN4 controls transport of the chemical sodium(1+); potassium(1+) [PMID 9023774, 9230439, 9452476, 9831708, 10025409, 10219239 and 51 more].
- RYR2 controls transport of the chemical calcium(2+) [PMID 2298749, 2321095, 2536303, 7588753, 8809036, 9395096 and 10 more].
- Each of SCN5A, SCNN1A, SCNN1B, SCNN1D, SCNN1G controls transport of the chemical sodium(1+) [PMID 1309946, 1325650, 7720699, 8626462, 8987816, 9037075 and 38 more].
- SLC8A1 controls transport of the chemical calcium(2+), sodium(1+) [PMID 1374913, 8021246, 12406570, 20298697, 26421717].
- Each of SNTA1, SNTB1, SNTB2 controls transport of the chemical sodium(1+).
- Found in complexes with one another: ATP1A1, ATP1A2, ATP1A3, ATP1A4, ATP1B1, ATP1B2, ATP1B3, FXYD2 [PMID 14681455, 18075585, 19542013, 21228272, 25772291, 35803952 and 1 more].
- Found in complexes with one another: ABCC8, ABCC9, KCNJ11, KCNJ8 [PMID 9182806, 9382894, 9488482, 9831708, 10194514, 14681455 and 6 more].
- Found in complexes with one another: SCN5A, SNTA1, SNTB1, SNTB2 [PMID 14681455, 19899002, 29068540].
- Found in complexes with one another: ALG10B, KCNE2, KCNH2 [PMID 10219239, 14681455].
- Found in complexes with one another: CACNA1C, CACNA2D2, CACNB1.
- Found in complexes with one another: CACNA1G, CACNA1H.
- Found in complexes with one another: DLG1, KCNA5.
- Found in complexes with one another: KCND3, KCNIP2.
- Found in complexes with one another: KCNE1, KCNQ1 [PMID 12623297, 14681455, 20974964, 25037568].
- Found in complexes with one another: KCNJ2, KCNJ4.
- Found in complexes with one another: KCNJ3, KCNJ5 [PMID 9478984, 9765280, 14681455].
- Found in complexes with one another: TPM1, TPM2.